Curated chemical-gene interactions, Comparative Toxicogenomics Database
Organism: Rattus norvegicus

Interactions in context:
- the compound binds to and results in increased activity of TRPA1 protein (PMID 18550765)
- the compound binds to and results in increased activity of TRPV1 protein (PMID 18550765)
- the compound binds to and results in increased activity of TRPV2 protein (PMID 18550765)

Compound: cannabidiol hydroxyquinone (MeSH C073718)
